# (R)-Piperazine-2-carboxamide
KEGG compound C19778

[Reactions]
  (R)-Piperazine-2-carboxamide + H2O <=> (R)-Piperazine-2-carboxylate + Ammonia (R09647, EC 3.5.1.100)
